microRNA: hsa-miR-1225-5p
Species: Homo sapiens
Database: DIANA-TarBase

Experimentally supported targets (28):
ACSL3, ALS2, ANXA7, ARHGEF28, ASH1L, ATP2B1, B4GALT5, CENPB, CXCL8, DDX24, EPHA4, FH, LAMC1, LGALS8, MAP4, MCM4, MYCBP2, PIKFYVE, PTPRM, SLC39A7, SMARCA5, SNX9, THY1, TOB2, TSPAN3,
UBE2R2, UBXN7, ZEB2
